ModelSEED model template for Gram-negative bacteria, version 7. Each reaction is followed by the functional roles that bring it into a model.

Octanoyl-ACP + Apoprotein => H+ + ACP + Protein N6-(octanoyl)lysine (rxn07580; conditional)
ATP + Lipoate => PPi + Lipoyl-AMP (rxn07584; conditional)
  requires: Lipoate-protein ligase A
Lipoyl-AMP + Apoprotein <=> AMP + 2 H+ + Protein N6-(lipoyl)lysine (rxn07585; conditional)
ATP + (R)-Lipoic acid => PPi + Lipoyl-AMP (rxn15699; conditional)
  requires: Lipoate-protein ligase A OR Lipoate-protein ligase A type 2 OR Lipoate-protein ligase A, C-terminal 25 percent OR biotin/lipoate A/B protein ligase

The pathway above is Lipoic acid metabolism.